Chlorpyrifos
Clarias gariepinus, Comparative Toxicogenomics Database, MeSH D004390

Chlorpyrifos results in increased expression of mRNA:
- CYP1A (PMID 32500495)
- TPH2 (PMID 26994807)

Chlorpyrifos results in decreased activity of protein:
- CAT (PMID 32500495)

Chlorpyrifos results in decreased expression of mRNA:
- FOXL2 (PMID 26994807)

Interactions in context:
- [beta-Glucans co-treated with Chlorpyrifos] results in decreased activity of CAT protein (PMID 32500495)
- beta-Glucans inhibits the reaction [Chlorpyrifos results in decreased activity of CAT protein] (PMID 32500495)
- Biological Products inhibits the reaction [Chlorpyrifos results in decreased activity of CAT protein] (PMID 32500495)
- beta-Glucans inhibits the reaction [Chlorpyrifos results in increased expression of CYP1A mRNA] (PMID 32500495)
- Biological Products inhibits the reaction [Chlorpyrifos results in increased expression of CYP1A mRNA] (PMID 32500495)

Effects on cell and tissue processes:
- [beta-Glucans co-treated with Chlorpyrifos] results in decreased cholesterol homeostasis, in Serum (PMID 32500495)
- [[beta-Glucans co-treated with Chlorpyrifos] results in decreased cholesterol homeostasis] which results in increased abundance of Cholesterol, in Serum (PMID 32500495)
- Biological Products inhibits the reaction [Chlorpyrifos results in decreased cholesterol homeostasis], in Serum (PMID 32500495)
- Biological Products inhibits the reaction [[Chlorpyrifos results in decreased cholesterol homeostasis] which results in increased abundance of Cholesterol], in Serum (PMID 32500495)
- Chlorpyrifos results in decreased cholesterol homeostasis, in Serum (PMID 32500495)
- Chlorpyrifos results in decreased cholesterol homeostasis, in Blood (PMID 26994807)
- [Chlorpyrifos results in decreased cholesterol homeostasis] which results in decreased abundance of Cholesterol, in Blood (PMID 26994807)
- [Chlorpyrifos results in decreased cholesterol homeostasis] which results in increased abundance of Cholesterol, in Serum (PMID 32500495)
- Biological Products inhibits the reaction [Chlorpyrifos results in decreased creatinine metabolic process], in Serum (PMID 32500495)
- Biological Products inhibits the reaction [[Chlorpyrifos results in decreased creatinine metabolic process] which results in increased abundance of Creatinine], in Serum (PMID 32500495)
- Chlorpyrifos results in decreased creatinine metabolic process, in Serum (PMID 32500495)
- [Chlorpyrifos results in decreased creatinine metabolic process] which results in increased abundance of Creatinine, in Serum (PMID 32500495)
- [beta-Glucans co-treated with Chlorpyrifos] results in decreased erythrocyte homeostasis, in Blood (PMID 32500495)
- Biological Products inhibits the reaction [Chlorpyrifos results in decreased erythrocyte homeostasis], in Blood (PMID 32500495)
- Chlorpyrifos results in decreased erythrocyte homeostasis, in Blood (PMID 32500495)
- [beta-Glucans co-treated with Chlorpyrifos] results in decreased glucose homeostasis, in Serum (PMID 32500495)
- [[beta-Glucans co-treated with Chlorpyrifos] results in decreased glucose homeostasis] which results in increased abundance of Blood Glucose, in Serum (PMID 32500495)
- Biological Products inhibits the reaction [Chlorpyrifos results in decreased glucose homeostasis], in Serum (PMID 32500495)
- Biological Products inhibits the reaction [[Chlorpyrifos results in decreased glucose homeostasis] which results in increased abundance of Blood Glucose], in Serum (PMID 32500495)
- Chlorpyrifos results in decreased glucose homeostasis, in Serum (PMID 32500495)
- [Chlorpyrifos results in decreased glucose homeostasis] which results in increased abundance of Blood Glucose, in Serum (PMID 32500495)
- [beta-Glucans co-treated with Chlorpyrifos] results in increased glutathione metabolic process, in Liver (PMID 32500495)
- [beta-Glucans co-treated with Chlorpyrifos] results in increased glutathione metabolic process, in Gills (PMID 32500495)
- [beta-Glucans co-treated with Chlorpyrifos] results in increased glutathione metabolic process, in Brain (PMID 32500495)
- [beta-Glucans co-treated with Chlorpyrifos] results in increased glutathione metabolic process, in Intestines (PMID 32500495)
- [[beta-Glucans co-treated with Chlorpyrifos] results in increased glutathione metabolic process] which results in decreased abundance of Glutathione, in Liver (PMID 32500495)
- [[beta-Glucans co-treated with Chlorpyrifos] results in increased glutathione metabolic process] which results in decreased abundance of Glutathione, in Gills (PMID 32500495)
- [[beta-Glucans co-treated with Chlorpyrifos] results in increased glutathione metabolic process] which results in decreased abundance of Glutathione, in Brain (PMID 32500495)
- [[beta-Glucans co-treated with Chlorpyrifos] results in increased glutathione metabolic process] which results in decreased abundance of Glutathione, in Intestines (PMID 32500495)
- beta-Glucans inhibits the reaction [Chlorpyrifos results in increased glutathione metabolic process], in Intestines (PMID 32500495)
- beta-Glucans inhibits the reaction [[Chlorpyrifos results in increased glutathione metabolic process] which results in decreased abundance of Glutathione], in Intestines (PMID 32500495)
- [Biological Products co-treated with Chlorpyrifos] results in increased glutathione metabolic process, in Intestines (PMID 32500495)
- [[Biological Products co-treated with Chlorpyrifos] results in increased glutathione metabolic process] which results in decreased abundance of Glutathione, in Intestines (PMID 32500495)
- Biological Products inhibits the reaction [Chlorpyrifos results in increased glutathione metabolic process], in Liver (PMID 32500495)
- Biological Products inhibits the reaction [Chlorpyrifos results in increased glutathione metabolic process], in Gills (PMID 32500495)
- Biological Products inhibits the reaction [Chlorpyrifos results in increased glutathione metabolic process], in Brain (PMID 32500495)
- Biological Products inhibits the reaction [Chlorpyrifos results in increased glutathione metabolic process], in Intestines (PMID 32500495)
- Biological Products inhibits the reaction [[Chlorpyrifos results in increased glutathione metabolic process] which results in decreased abundance of Glutathione], in Liver (PMID 32500495)
- Biological Products inhibits the reaction [[Chlorpyrifos results in increased glutathione metabolic process] which results in decreased abundance of Glutathione], in Gills (PMID 32500495)
- Biological Products inhibits the reaction [[Chlorpyrifos results in increased glutathione metabolic process] which results in decreased abundance of Glutathione], in Brain (PMID 32500495)
- Biological Products inhibits the reaction [[Chlorpyrifos results in increased glutathione metabolic process] which results in decreased abundance of Glutathione], in Intestines (PMID 32500495)
- Chlorpyrifos results in increased glutathione metabolic process, in Liver (PMID 32500495)
- Chlorpyrifos results in increased glutathione metabolic process, in Gills (PMID 32500495)
- Chlorpyrifos results in increased glutathione metabolic process, in Brain (PMID 32500495)
- Chlorpyrifos results in increased glutathione metabolic process, in Intestines (PMID 32500495)
- [Chlorpyrifos results in increased glutathione metabolic process] which results in decreased abundance of Glutathione, in Liver (PMID 32500495)
- [Chlorpyrifos results in increased glutathione metabolic process] which results in decreased abundance of Glutathione, in Gills (PMID 32500495)
- [Chlorpyrifos results in increased glutathione metabolic process] which results in decreased abundance of Glutathione, in Brain (PMID 32500495)
- [Chlorpyrifos results in increased glutathione metabolic process] which results in decreased abundance of Glutathione, in Intestines (PMID 32500495)
- [beta-Glucans co-treated with Chlorpyrifos] affects hemoglobin metabolic process, in Blood (PMID 32500495)
- Biological Products inhibits the reaction [Chlorpyrifos affects hemoglobin metabolic process], in Blood (PMID 32500495)
- Chlorpyrifos affects hemoglobin metabolic process, in Blood (PMID 32500495)
- Biological Products inhibits the reaction [Chlorpyrifos results in decreased high-density lipoprotein particle assembly], in Serum (PMID 32500495)
- Chlorpyrifos results in decreased high-density lipoprotein particle assembly, in Serum (PMID 32500495)
- [beta-Glucans co-treated with Chlorpyrifos] results in increased lipid oxidation, in Liver (PMID 32500495)
- [beta-Glucans co-treated with Chlorpyrifos] results in increased lipid oxidation, in Brain (PMID 32500495)
- [beta-Glucans co-treated with Chlorpyrifos] results in increased lipid oxidation, in Intestines (PMID 32500495)
- [[beta-Glucans co-treated with Chlorpyrifos] results in increased lipid oxidation] which results in increased abundance of Malondialdehyde, in Liver (PMID 32500495)
- [[beta-Glucans co-treated with Chlorpyrifos] results in increased lipid oxidation] which results in increased abundance of Malondialdehyde, in Brain (PMID 32500495)
- [[beta-Glucans co-treated with Chlorpyrifos] results in increased lipid oxidation] which results in increased abundance of Malondialdehyde, in Intestines (PMID 32500495)
- beta-Glucans inhibits the reaction [Chlorpyrifos results in increased lipid oxidation], in Liver (PMID 32500495)
- beta-Glucans inhibits the reaction [[Chlorpyrifos results in increased lipid oxidation] which results in increased abundance of Malondialdehyde], in Liver (PMID 32500495)
- [Biological Products co-treated with beta-Glucans co-treated with Chlorpyrifos] results in increased lipid oxidation, in Intestines (PMID 32500495)
- [Biological Products co-treated with beta-Glucans co-treated with Chlorpyrifos] results in increased lipid oxidation, in Brain (PMID 32500495)
- [Biological Products co-treated with beta-Glucans co-treated with Chlorpyrifos] results in increased lipid oxidation, in Gills (PMID 32500495)
- [[Biological Products co-treated with beta-Glucans co-treated with Chlorpyrifos] results in increased lipid oxidation] which results in increased abundance of Malondialdehyde, in Intestines (PMID 32500495)
- [[Biological Products co-treated with beta-Glucans co-treated with Chlorpyrifos] results in increased lipid oxidation] which results in increased abundance of Malondialdehyde, in Brain (PMID 32500495)
- [[Biological Products co-treated with beta-Glucans co-treated with Chlorpyrifos] results in increased lipid oxidation] which results in increased abundance of Malondialdehyde, in Gills (PMID 32500495)
- [Biological Products co-treated with Chlorpyrifos] results in decreased lipid oxidation, in Gills (PMID 32500495)
- [[Biological Products co-treated with Chlorpyrifos] results in decreased lipid oxidation] which results in decreased abundance of Malondialdehyde, in Gills (PMID 32500495)
- [Biological Products co-treated with Chlorpyrifos] results in increased lipid oxidation, in Intestines (PMID 32500495)
- [Biological Products co-treated with Chlorpyrifos] results in increased lipid oxidation, in Brain (PMID 32500495)
- [[Biological Products co-treated with Chlorpyrifos] results in increased lipid oxidation] which results in increased abundance of Malondialdehyde, in Intestines (PMID 32500495)
- [[Biological Products co-treated with Chlorpyrifos] results in increased lipid oxidation] which results in increased abundance of Malondialdehyde, in Brain (PMID 32500495)
- Biological Products inhibits the reaction [Chlorpyrifos results in increased lipid oxidation], in Liver (PMID 32500495)
- Biological Products inhibits the reaction [Chlorpyrifos results in increased lipid oxidation], in Gills (PMID 32500495)
- Biological Products inhibits the reaction [Chlorpyrifos results in increased lipid oxidation], in Brain (PMID 32500495)
- Biological Products inhibits the reaction [Chlorpyrifos results in increased lipid oxidation], in Intestines (PMID 32500495)
- Biological Products inhibits the reaction [[Chlorpyrifos results in increased lipid oxidation] which results in increased abundance of Malondialdehyde], in Liver (PMID 32500495)
- Biological Products inhibits the reaction [[Chlorpyrifos results in increased lipid oxidation] which results in increased abundance of Malondialdehyde], in Gills (PMID 32500495)
- Biological Products inhibits the reaction [[Chlorpyrifos results in increased lipid oxidation] which results in increased abundance of Malondialdehyde], in Brain (PMID 32500495)
- Biological Products inhibits the reaction [[Chlorpyrifos results in increased lipid oxidation] which results in increased abundance of Malondialdehyde], in Intestines (PMID 32500495)
- Chlorpyrifos results in increased lipid oxidation, in Liver (PMID 32500495)
- Chlorpyrifos results in increased lipid oxidation, in Gills (PMID 32500495)
- Chlorpyrifos results in increased lipid oxidation, in Brain (PMID 32500495)
- Chlorpyrifos results in increased lipid oxidation, in Intestines (PMID 32500495)
- [Chlorpyrifos results in increased lipid oxidation] which results in increased abundance of Malondialdehyde, in Liver (PMID 32500495)
- [Chlorpyrifos results in increased lipid oxidation] which results in increased abundance of Malondialdehyde, in Gills (PMID 32500495)
- [Chlorpyrifos results in increased lipid oxidation] which results in increased abundance of Malondialdehyde, in Brain (PMID 32500495)
- [Chlorpyrifos results in increased lipid oxidation] which results in increased abundance of Malondialdehyde, in Intestines (PMID 32500495)
- Biological Products inhibits the reaction [Chlorpyrifos results in decreased lymphocyte homeostasis], in Blood (PMID 32500495)
- Chlorpyrifos results in decreased lymphocyte homeostasis, in Blood (PMID 32500495)
- [beta-Glucans co-treated with Chlorpyrifos] results in decreased monocyte homeostasis, in Blood (PMID 32500495)
- Biological Products inhibits the reaction [Chlorpyrifos results in decreased monocyte homeostasis], in Blood (PMID 32500495)
- Chlorpyrifos results in decreased monocyte homeostasis, in Blood (PMID 32500495)
- [beta-Glucans co-treated with Chlorpyrifos] results in increased negative regulation of feeding behavior (PMID 32500495)
- beta-Glucans inhibits the reaction [Chlorpyrifos results in increased negative regulation of feeding behavior] (PMID 32500495)
- Biological Products inhibits the reaction [Chlorpyrifos results in increased negative regulation of feeding behavior] (PMID 32500495)
- Chlorpyrifos results in increased negative regulation of feeding behavior (PMID 32500495)
- [beta-Glucans co-treated with Chlorpyrifos] results in increased negative regulation of glutathione peroxidase activity, in Liver (PMID 32500495)
- [beta-Glucans co-treated with Chlorpyrifos] results in increased negative regulation of glutathione peroxidase activity, in Gills (PMID 32500495)
- [beta-Glucans co-treated with Chlorpyrifos] results in increased negative regulation of glutathione peroxidase activity, in Brain (PMID 32500495)
- [beta-Glucans co-treated with Chlorpyrifos] results in increased negative regulation of glutathione peroxidase activity, in Intestines (PMID 32500495)
- beta-Glucans inhibits the reaction [Chlorpyrifos results in increased negative regulation of glutathione peroxidase activity], in Gills (PMID 32500495)
- [Biological Products co-treated with Chlorpyrifos] results in increased negative regulation of glutathione peroxidase activity, in Intestines (PMID 32500495)
- Biological Products inhibits the reaction [Chlorpyrifos results in increased negative regulation of glutathione peroxidase activity], in Liver (PMID 32500495)
- Biological Products inhibits the reaction [Chlorpyrifos results in increased negative regulation of glutathione peroxidase activity], in Gills (PMID 32500495)
- Biological Products inhibits the reaction [Chlorpyrifos results in increased negative regulation of glutathione peroxidase activity], in Brain (PMID 32500495)
- Chlorpyrifos results in increased negative regulation of glutathione peroxidase activity, in Liver (PMID 32500495)
- Chlorpyrifos results in increased negative regulation of glutathione peroxidase activity, in Gills (PMID 32500495)
- Chlorpyrifos results in increased negative regulation of glutathione peroxidase activity, in Brain (PMID 32500495)
- [beta-Glucans co-treated with Chlorpyrifos] results in increased negative regulation of multicellular organism growth, in Body Regions (PMID 32500495)
- beta-Glucans inhibits the reaction [Chlorpyrifos results in increased negative regulation of multicellular organism growth], in Body Regions (PMID 32500495)
- Biological Products inhibits the reaction [Chlorpyrifos results in increased negative regulation of multicellular organism growth], in Body Regions (PMID 32500495)
- Chlorpyrifos results in increased negative regulation of multicellular organism growth, in Body Regions (PMID 32500495)
- Biological Products inhibits the reaction [Chlorpyrifos results in increased negative regulation of phagocytosis], in Blood Cells (PMID 32500495)
- Chlorpyrifos results in increased negative regulation of phagocytosis, in Blood Cells (PMID 32500495)
- [beta-Glucans co-treated with Chlorpyrifos] results in increased negative regulation of protein secretion, in Serum (PMID 32500495)
- Biological Products inhibits the reaction [Chlorpyrifos results in increased negative regulation of protein secretion], in Serum (PMID 32500495)
- Chlorpyrifos results in increased negative regulation of protein secretion, in Serum (PMID 32500495)
- Chlorpyrifos results in increased negative regulation of testosterone secretion, in Blood (PMID 26994807)
- [beta-Glucans co-treated with Chlorpyrifos] results in decreased neutrophil homeostasis, in Blood (PMID 32500495)
- Biological Products inhibits the reaction [Chlorpyrifos results in decreased neutrophil homeostasis], in Blood (PMID 32500495)
- Chlorpyrifos results in decreased neutrophil homeostasis, in Blood (PMID 32500495)
- [Biological Products co-treated with beta-Glucans co-treated with Chlorpyrifos] results in increased positive regulation of glutathione peroxidase activity, in Intestines (PMID 32500495)
- Chlorpyrifos affects positive regulation of multicellular organism growth, in Body Regions (PMID 26994807)
- Chlorpyrifos results in increased positive regulation of organ growth, in Liver (PMID 26994807)
- Chlorpyrifos results in increased positive regulation of organ growth, in Viscera (PMID 26994807)
- [beta-Glucans co-treated with Chlorpyrifos] results in decreased triglyceride homeostasis, in Serum (PMID 32500495)
- [[beta-Glucans co-treated with Chlorpyrifos] results in decreased triglyceride homeostasis] which results in increased abundance of Triglycerides, in Serum (PMID 32500495)
- Biological Products inhibits the reaction [Chlorpyrifos results in decreased triglyceride homeostasis], in Serum (PMID 32500495)
- Biological Products inhibits the reaction [[Chlorpyrifos results in decreased triglyceride homeostasis] which results in increased abundance of Triglycerides], in Serum (PMID 32500495)
- Chlorpyrifos results in decreased triglyceride homeostasis, in Serum (PMID 32500495)
- [Chlorpyrifos results in decreased triglyceride homeostasis] which results in increased abundance of Triglycerides, in Serum (PMID 32500495)
- Biological Products inhibits the reaction [Chlorpyrifos results in decreased urate metabolic process], in Serum (PMID 32500495)
- Biological Products inhibits the reaction [[Chlorpyrifos results in decreased urate metabolic process] which results in increased abundance of Urea], in Serum (PMID 32500495)
- Chlorpyrifos results in decreased urate metabolic process, in Serum (PMID 32500495)
- [Chlorpyrifos results in decreased urate metabolic process] which results in increased abundance of Urea, in Serum (PMID 32500495)
- [beta-Glucans co-treated with Chlorpyrifos] results in increased very-low-density lipoprotein particle assembly, in Serum (PMID 32500495)
- Biological Products inhibits the reaction [Chlorpyrifos results in increased very-low-density lipoprotein particle assembly], in Serum (PMID 32500495)
- Chlorpyrifos results in increased very-low-density lipoprotein particle assembly, in Serum (PMID 32500495)
